Ortholog: CRISPR-associated protein Csm5
KEGG ortholog K19140
Symbol: csm5

Functional classification:
KEGG Orthology (KO) > Brite Hierarchies > Protein families: signaling and cellular processes > Prokaryotic defense system
Prokaryotic defense system > CRISPR-Cas system > Type III CRISPR-Cas system > Subtype III-A factors

Genes in model organisms:
Mycobacterium tuberculosis H37Rv: Rv2819c

Cross-references:
COG: COG1332

References:
Hatoum-Aslan A et al. Genetic characterization of antiplasmid immunity through a type III-A CRISPR-Cas system. J Bacteriol 196:310-7 (2014) doi:10.1128/JB.01130-13
